# arginine amidinotransferase
EC 2.1.4.5
Also called: ktmE (gene name); msp-amdT (gene name); sm-amdT (gene name)

Reactions in KEGG
  2 L-Arginine <=> Nalpha-Amidino-L-arginine + L-Ornithine (R13430)

Orthologs
  arginine amidinotransferase (amdT, ktmE, K27989)
  valine/arginine amidinotransferase (amdT, K27988)
